EC 2.7.1.35: pyridoxal kinase (BRENDA) (part 4 of 5)
Reaction: ATP + pyridoxal = ADP + pyridoxal 5'-phosphate

Source tissue (continued):
- muscle (weak activity); Rattus norvegicus [McCormick 1961a]
- mycelium; Saccharomyces cerevisiae [McCormick 1961a]
- promastigote; Leishmania donovani [Kumar 2018]
- root hair; Arabidopsis sp. [Shi 2002]
- spleen; Rattus norvegicus [McCormick 1961a]

Variants:
- in Drosophila, mutations in the dPdxk gene cause chromosome aberrations (CABs) and increased glucose content in larval hemolymph. The hyperglycemia phenotype is rescued by the expression of wild-type human PDXK enzyme, although not by human PDXK mutants D87H, V128I, H246Q, and A243G. To introduce the transgenes carrying the PDXK variants (PDXK VAR) in a mutant dPdxk1 background, the PDXKVAR/CyGFP, MKRS/TM6B females to CyGFP/Sco, dPdxk1/TM6B males are crossed. The progeny of this cross, PDXKVAR /CyGFP, dPdxk1/TM6B, is crossed inter se to obtain a stable stock; Drosophila melanogaster [Mascolo 2019]
- plants lacking enzyme activity display chlorosis and reduced plant size, and hypersensitivity to NaCl and sucrose. Mutant has higher level of pyridoxine, pyridoxamine, and pyridoxal 5'-phosphate. Mutant shows higher activity of pyridoxine/pyridoxamine 5'-phosphate oxidase as well as of the vitamin B6 de novo pathway enzyme Pdx1 and increased total vitamin B6 levels; Arabidopsis thaliana [Gonzalez 2007]
- A243G (naturally occuring mutation from a patient with diabetes, the mutant shows reduced catalytic activity and/or reduced affinity for PLP precursors, the mutant cannot complement the inactive Drosophila melanogaster dPdxk1 mutant when expressed in the mutant flies. Mutant A243G displays a damaging score of 0.72. The A243Q mutation somewhat reduces the affinity for ATP when using PL as substrate and the affinity for PM, while it does not affect KM for PL and PN. In addition, it has the effect to halve kcat with PL); Homo sapiens [Mascolo 2019]
- C110A (residue C110 is mandatory for pyridoxal, but not for pyridoxine, or 4-amino-5-hydroxymethyl-2-methylpyrimidine turnover); Staphylococcus aureus [Nodwell 2014]
- C124A (the mutant shows about 2fold increased catalytic efficiency compared to the wild type enzyme); Pseudomonas aeruginosa [Kim 2016]
- C214A (mutant does not turn over pyridoxal, pyridoxine, or 4-amino-5-hydroxymethyl-2-methylpyrimidine. Residue C214 acts as the catalytic base in the phosphorylation reaction); Staphylococcus aureus [Nodwell 2014]
- D225A (inactive); Pseudomonas aeruginosa [Kim 2016]
- D231A (site-directed mutagenesis of a GXGD motif residue, inactive mutant); Leishmania donovani [Kumar 2018]
- D235A (active site residue); Homo sapiens [Gandhi 2009]
- D235N (active site residue); Homo sapiens [Gandhi 2009]
- D87H (naturally occuring mutation, the mutant shows reduced catalytic activity and/or reduced affinity for PLP precursors, the mutant cannot complement the inactive Drosophila melanogaster dPdxk1 mutant when expressed in the mutant flies. Mutant D87H displays the highest damaging score (1.0). The D87H mutation strongly increases KM for PL, and to a lesser extent also increases KM for PN and PM, leaving KM for ATP and kcat almost unaltered); Homo sapiens [Mascolo 2019]
- G228A (site-directed mutagenesis of a GXGD motif residue, inactive mutant); Leishmania donovani [Kumar 2018]
- G230A (site-directed mutagenesis of a GXGD motif residue, inactive mutant); Leishmania donovani [Kumar 2018]
- H246Q (naturally occuring mutation, the mutant shows reduced catalytic activity and/or reduced affinity for PLP precursors, the mutant cannot complement the inactive Drosophila melanogaster dPdxk1 mutant when expressed in the mutant flies. Mutant H246Q displays a damaging score of 0.98. The H246Q mutation somewhat reduces the affinity for ATP when using PL as substrate and the affinity for PM, while it does not affect KM for PL and PN. In addition, it has the effect to halve kcat with PL); Homo sapiens [Mascolo 2019]
- K229Q (the mutant enzyme is not inhibited by pyridoxal); Escherichia coli [di Salvo 2015]
- T229A (site-directed mutagenesis of a GXGD motif residue, the mutation does not affect the catalytic function of enzyme LdPdxK, mutant T229A shows enzyme activity almost similar to wild-type LdPdxK. The Km value of T229A mutant for pyridoxal is 1.6fold reduced and the Km increased compared to wild-type); Leishmania donovani [Kumar 2018]
- V128I (naturally occuring mutation, the mutant shows reduced catalytic activity and/or reduced affinity for PLP precursors, the mutant cannot complement the inactive Drosophila melanogaster dPdxk1 mutant when expressed in the mutant flies. Mutant V128I isplays a damaging score of 0.99. The V128I mutation drastically increases KM for PL and KM for ATP with this vitamer, whereas it does not affect kcat); Homo sapiens [Mascolo 2019]

Subunits:
- native LdPdxK enzyme exhibits 43.3% alpha-helix, 24.8% beta-sheet, 0% turn, and 31.9% random coil content; Leishmania donovani [Kumar 2018]
- x * 33000, SDS-PAGE; Trypanosoma brucei [Jones 2012]
- x * 33000, recombinant His-tagged enzyme, SDS-PAGE; Leishmania donovani [Kumar 2018]
- x * 33100, calculated; Bombyx mori [Shi 2007]
- x * 34861, calculation from nucleotide sequence; Ovis aries [Maras 1999]
- x * 35000, SDS-PAGE; Homo sapiens, Trypanosoma cruzi, Plasmodium vivax [Kimura 2014]
- dimer (2 * 37000, enzyme exists as dimer in solution, SDS-PAGE); Trypanosoma brucei [Scott 1997]
- dimer (2 * 39500, SDS-PAGE); Bos taurus [Hirakawa-Sakurai 1993]
- dimer (2 * 40000); Sus scrofa [Cheung 2003]
- dimer (2 * 40000, SDS-PAGE); Ovis aries [Kwok 1986, Kerry 1986b]
- dimer (2 * 57200, calculated from the deduced amino acid sequence, 2 * 58000, SDS-PAGE, native mass by gel filtration); Plasmodium falciparum [Wrenger 2005]
- dimer (crystal structure analysis); Ovis aries [Li 2004]
- dimer (x-ray crystallography); Bacillus subtilis, Homo sapiens [Newman 2006b, Musayev 2007]
- hexamer (trimer or hexamer, X-ray crystallography); Bacillus subtilis [Newman 2006a]
- homodimer; Pseudomonas aeruginosa [Kim 2016]
- homodimer (2 * 33900, SDS-PAGE); Bombyx mori [Huang 2011]
- homodimer (2 * 35150, recombinant His-tagged enzyme, SDS-PAGE); Leishmania donovani [Are 2020]
- homodimer (PDXK is a dimer of two identical monomers. Each subunit is made by 9 alpha-helices and 11 beta-strands that form a central beta-sheet flanked by helices on both sides. Asp87 is placed on the C-terminal end of an active site loop connecting alpha3 helix and strand beta4, which plays a crucial role in substrate binding. Tyr84, which is part of this loop, directly interacts with the B6 vitamer substrate stacking to its pyridine ring, see for PDB ID 3KEU); Homo sapiens [Mascolo 2019]
- homodimer (x-ray crystallography); Homo sapiens [Cao 2006]
- monomer (1 * 40000, SDS-PAGE); Homo sapiens [Lee 2000]
- monomer (1 * 60000, SDS-PAGE); Ovis aries [Karawya 1982]
- trimer (trimer or hexamer, X-ray crystallography); Bacillus subtilis [Newman 2006a]

Molecular weight:
- 110000 Da (gel filtration); Plasmodium falciparum [Wrenger 2005]
- 33000 Da (x * 33000, SDS-PAGE); Trypanosoma brucei [Jones 2012]
- 33100 Da (x * 33100, calculated); Bombyx mori [Shi 2007]
- 33900 Da (2 * 33900, SDS-PAGE); Bombyx mori [Huang 2011]
- 34861 Da (x * 34861, calculation from nucleotide sequence); Ovis aries [Maras 1999]
- 35000 Da (x * 35000, SDS-PAGE); Homo sapiens, Trypanosoma cruzi, Plasmodium vivax [Kimura 2014]
- 37000 Da (2 * 37000, enzyme exists as dimer in solution, SDS-PAGE); Trypanosoma brucei [Scott 1997]
- 37000 Da (SDS-PAGE); Homo sapiens [Kim 2005]
- 39500 Da (2 * 39500, SDS-PAGE); Bos taurus [Hirakawa-Sakurai 1993]
- 40000 Da (2 * 40000); Sus scrofa [Cheung 2003]
- 40000 Da (2 * 40000, SDS-PAGE); Ovis aries [Kwok 1986, Kerry 1986b]
- 40000 Da (SDS-PAGE); Bacillus subtilis [Newman 2006a]
- 40000 Da (gel filtration); Homo sapiens [Lee 2000]
- 57200 Da (2 * 57200, calculated from the deduced amino acid sequence, 2 * 58000, SDS-PAGE, native mass by gel filtration); Plasmodium falciparum [Wrenger 2005]
- 58000 Da (2 * 57200, calculated from the deduced amino acid sequence, 2 * 58000, SDS-PAGE, native mass by gel filtration); Plasmodium falciparum [Wrenger 2005]
- 60000 Da (gel filtration, equilibrium sedimentation); Ovis aries [Karawya 1982]
- 65000 Da (gel filtration); Homo sapiens [Chern 1975a]
- 68000 Da (gel filtration); Bombyx mori [Huang 2011]
- 73000 Da (gel filtration); Trypanosoma brucei [Scott 1997]
- 80000 Da (gel filtration, gradient PAGE); Bos taurus, Ovis aries [Hirakawa-Sakurai 1993, Kwok 1986, Kerry 1986b]

pH optimum:
- 4.5; Lactobacillus delbrueckii subsp. bulgaricus [McCormick 1961a]
- 5; Lacticaseibacillus casei [McCormick 1961a]
- 5.2; Enterococcus faecalis [McCormick 1961a]
- 5.5-6; Ovis aries, Homo sapiens, Bombyx mori [Karawya 1982, Lee 2000, Huang 2011]
- 5.7; Rattus norvegicus [McCormick 1961a]
- 5.8; Saccharomyces cerevisiae [McCormick 1961a]
- 5.8-6.3; Homo sapiens [Kaestner 2007]
- 6; Sus scrofa [Kwok 1979]
- 6.2-6.6 (with substrate pyridoxal); Salmonella enterica subsp. enterica serovar Typhimurium [Deka 2019]
- 6.4; Homo sapiens [Navarro 2013]
- 6.5; Saccharomyces cerevisiae, Ovis aries [McCormick 1961a, Kerry 1986b]
- 6.8; Saccharomyces cerevisiae [McCormick 1961a]
- 7.2 (assay at); Leishmania donovani [Kumar 2018]
- 7.3 (assay at); Homo sapiens [Mascolo 2019]
- 7.5 (recombinant enzyme); Leishmania donovani [Are 2020]
- 8.5; Homo sapiens [Chern 1975a]
- 8.5 (with substrate pyridoxamine); Salmonella enterica subsp. enterica serovar Typhimurium [Deka 2019]
- 8.8 (enzyme from leukocytes); Homo sapiens [Solomon 1976]
- 9.1 (enzyme from erythrocytes); Homo sapiens [Solomon 1976]

pH range:
- 4.5-8.5 (the enzyme is inactive below pH 4.5. Enzyme activity decreases slowly above pH 6.0, to approximately 35% at pH 8.5); Bombyx mori [Huang 2011]
- 4.5-9.5 (activity range, recombinant enzyme); Leishmania donovani [Are 2020]
- 4.7-5.3 (pH 4.7: about 60% of maximal activity, pH 5.3: about 40% of maximal activity); Lacticaseibacillus casei [McCormick 1961a]
- 5-5.7 (pH 5.0: about 90% of maximal activity, pH 5.7: about 45% of maximal activity); Enterococcus faecalis [McCormick 1961a]
- 5-8 (pH 5.0: about 70% of maximal activity, pH 8.0: about 50% of maximal activity); Homo sapiens [Lee 2000]
- 6-7 (pH 6.0: about 50% of maximal activity, pH 7.0: about 50% of maximal activity); Neurospora crassa [McCormick 1961a]

Temperature optimum:
- 37 °C (assay at); Salmonella enterica subsp. enterica serovar Typhimurium, Leishmania donovani, Homo sapiens [Deka 2019, Are 2020, Mascolo 2019]
- 40 °C (Zn2+ as activating anion); Homo sapiens [McCormick 1961a]
- 42 °C (recombinant enzyme); Leishmania donovani [Kumar 2018]
- 45 °C; Homo sapiens [Kaestner 2007]
- 50 °C; Bombyx mori [Huang 2011]
- 50 °C (Mg2+ as activating anion); Homo sapiens [McCormick 1961a]
- 55 °C; Rattus norvegicus, Lacticaseibacillus casei [McCormick 1961a]
- 63 °C; Enterococcus faecalis [McCormick 1961a]

Temperature range:
- 25-42 °C (maximal activity at 42°C, 80% of maximal activity at 37°C, 50% at 25°C, purified recombinant enzyme); Leishmania donovani [Kumar 2018]
- 30-50 °C (activity range); Salmonella enterica subsp. enterica serovar Typhimurium [Deka 2019]

pI:
- 5; Ovis aries [Kerry 1986b]
- 5.14 (kinase 1, calculated from the deduced amino acid sequence); Escherichia coli [di Salvo 2004]
- 5.75 (calculated from the deduced amino acid sequence); Homo sapiens [di Salvo 2004]
- 6.05 (kinase 2, calculated from the deduced amino acid sequence); Escherichia coli [di Salvo 2004]
- 6.3 (calculated); Bombyx mori [Shi 2007]
- 6.3 (calculated from amino acid sequence); Bombyx mori [Huang 2011]

pH stability:
- 5.5-11 (25°C, 3 h, stable. Gradual irreversible inactivation below pH 5.5); Homo sapiens [Lee 2000]

Thermal stability:
- -20 °C (stable at -20°C for approximately 21 days); Homo sapiens [Kaestner 2007]
- 25 °C (pH 5.5-11, 3 h, stable); Homo sapiens [Lee 2000]
- 40 °C (greatest stability is at below 40°C); Bombyx mori [Huang 2011]

Stability:
- 3 M guanidine hydrochloride, enzyme loses more than 90% of the alpha-helix content; Homo sapiens [Lee 2000]
- if instead of the phosphate buffer an acetate buffer is used, enzymatic activity is reduced to 74% and almost no activity is recorded when a citrate buffer is used; Bombyx mori [Huang 2011]
- impure enzyme is stabilized by Zn2+; Ovis aries [Karawya 1982]
- stable for 48 h when transduced into PC-12 cells; Homo sapiens [Kim 2005]
- the enzyme is digested by chymotrypsin to proteolytic fragments of 24000 Da and 16000 Da; Ovis aries [Cho 1997]

Storage:
- -18°C, stable for 20 weeks; Ovis aries [Kerry 1986b]
- -20°C, recombinant enzyme, stable for 21 days; Homo sapiens [Kaestner 2007]
- -80°C, 20 mM phosphate buffer, pH 7.3, stable for at least some weeks; Escherichia coli, Homo sapiens [di Salvo 2004]

Crystal structure:
- crystallized in the orthorhombic form using the hanging-drop vapour-diffusion method with sodium citrate as the precipitant, crystals are transferred into a soaking liquid without citrate and two-heavy-atom derivatives are prepared; Ovis aries [Li 2002]
- crystals are grown in the presence of 100 mM potassium phosphate, pH 7.2, and 120 mM ammonium sulfate and crystals grown in the presence of 600 mM potassium phosphate, pH 7.2, and in the absence of ammonium sulfate. The crystals are quite stable to X-rays and diffract at 2.2 A resolution; Ovis aries [Arone 1989]
- hanging drop vapor diffusion method in complex with adenosine 5-(beta, gamma-methylenetriphosphate)-pyridoxamine, ADP-pyriodoxal 5-phosphate, and ADP; Ovis aries [Li 2004]
- hanging drop vapor diffusion method, in complex with (R)-roscovitine and N6-methyl-(R)-roscovitine; Ovis aries [Tang 2005]
- hanging drop vapour diffusion method using 0.1 mM Tris-HCl pH 8.0, 1.8 M NH4Ac, and 3% glycol; Homo sapiens [Cao 2006]
- hanging drop vapour diffusion method using 100 mM Tris-HCl pH 8.0 and 50% 2-methyl-2,4-pentanediol; Homo sapiens [Musayev 2007]
- hanging drop vapour diffusion method using 20 mM potassium phosphate, pH 7.5, 5 mM beta-mercaptoethanol, 0.2 mM EDTA, and 21% PEG 4K, 100 mM Tris-HCl, pH 8.5, 200 mM Na acetate, 40 mM MgSO4, and 10% glycerol; Escherichia coli [Safo 2006]
- hanging drop vapour diffusion method using 28% PEG 4000, 0.17 M sodium acetate trihydrate, and 0.1 M Tris-HCl (pH 8.5); Bacillus subtilis [Newman 2006a]
- in complex with ginkgotoxin and theophylline, hanging drop vapor diffusion method, using 48-50% (w/v) 2-methyl-1,3 propanediol as precipitant, at 22°C; Homo sapiens [Gandhi 2012]
- native protein and in complex with its substrates to 1.4?1.85 A resolution. The protein shows a typical ribokinase fold with a central large beta-sheet consisting of nine strands, flanked by three and five structurally conserved alpha-helices; Staphylococcus aureus [Nodwell 2014]
- purified enzyme in apoform and in complex with AMP-PNP and pyridoxal (PL), hanging drop vapour diffusion method, for apoform mixing of protein solution with reservoir solution containing 0.1 M HEPES, pH 7.75, 0.2 M CaCl2, 31% v/v PEG 400, and 5% v/v glycerol, and soaking of crystals in solution with 5 mM ligand, at 20°C, X-ray diffraction structure determination and analysis at 2.15 A resolution, molecular replacement using the the coordinates of PdxK from sheep brain as a search model (PDB ID 1RFU), and modelling. The fold is retained and both AMP-PNP and PL occupy the same binding sites when compared to the human orthologue; Plasmodium falciparum [Gao 2019]
- purified recombinant His-tagged enzyme in complex with ADP, and subsstrate pyridoxamine or pyridoxine or ginkgotoxin, mixing of 0.0015 ml of protein solution containing 6.5 mg/ml protein, 25 mM Tris-HCl, pH 7.5, 100 mM NaCl, 2 mM ADP, and 2 mM ligand, with reservoir solution containing 0.1 M sodium cacodylate, pH 6.0, 0.32 M calcium acetate, 4% glycerol, and 18% PEG 8000, and equilibration against 0.5 ml reservoir, 22°C, 2 days, X-ray diffraction structure determination and analysis at 1.85-2.0 A resolution, molecular replacement. Method optimization, overview. The apoform of the enzyme does not crystallize; Leishmania donovani [Are 2020]
- sitting drop vapor diffusion method, using 0.1 M Tris, pH 8.5, 1 M LiCl2, and 15% (w/v) PEG 6000; Pseudomonas aeruginosa [Kim 2016]
- unliganded enzyme and in complex with MgATP, diffraction to 2.0 and 2.2 A rsolution, respectively. both Structures show similar open conformations. Mg2+ and Na+ act in tandem to anchor the ATP at the active site, which itself acts as a sink to bind several molecules of 2-methyl-2,4-pentanediol; Homo sapiens [Musayev 2007]
- unliganded StPLK (P212121) and two different tetragonal (P43212) crystal forms (form I and form II) of its complex with PL, ADP, and Mg2+, X-ray diffraction structure determination and analysis at 2.2-2.6 A resolution, modelling; Salmonella enterica subsp. enterica serovar Typhimurium [Deka 2019]
- with 28% (w/v) PEG 4000, 0.17 M sodium acetate trihydrate, 0.1 M Tris-HCl (pH 8.5) as the precipitant in the presence of 10 mM ADP and 10 mM MgCl; Bacillus subtilis [Newman 2006b]

Cloning:
- expressed as His-tag fusion protein in Escherichia coli BL21(DE3); Bacillus subtilis [Park 2004]
- expressed as Strep-tag fusion protein in Escherichia coli BLR(DE3); Plasmodium falciparum [Wrenger 2005]
- expressed in Escherichia coli; Sus scrofa, Bacillus subtilis, Escherichia coli [Cheung 2003, Newman 2006a, Safo 2006, Newman 2006b]
- expressed in Escherichia coli BL21 (DE3) cells; Homo sapiens [Kim 2005]
- expressed in Escherichia coli BL21(DE3) cells; Trypanosoma brucei, Pseudomonas aeruginosa, Homo sapiens [Jones 2012, Kim 2016, Navarro 2013, Kimura 2014]
- expressed in Escherichia coli HMS174(DE3); Homo sapiens [di Salvo 2004]
- expressed in Escherichia coli Rosetta (DE3) cells; Bombyx mori [Huang 2011]
- expressed in Escherichia coli Rosetta (DE3)pLysS cells; Homo sapiens [Musayev 2007]
- expressed in Escherichia coli strain BL21 (DE3); Homo sapiens [Kaestner 2007]
- expressed in Escherichia coli strain BL21 (DE3) plysS; Homo sapiens [Cao 2006]
- expression in Escherichia coli; Trypanosoma brucei, Homo sapiens, Bombyx mori [Scott 1997, Musayev 2007, Shi 2007]
- gene pdxK, DNA and amino acid sequence determination and analysis, sequence comparisons, recombinant expression of His-tagged wild-type and mutant enzymes in Escherichia coli strain BL21(DE3), subcloning in Escherichia coli strain DH5alpha. LdPdxK-overexpressing parasites are generated by episomal expression of the enzyme; Leishmania donovani [Kumar 2018]
- gene PDXK, recombinant expression of His-tagged wild-type and mutant enzymes in Escherichia coli strain Rosetta(lambdaDE3) pLysS; Homo sapiens [Mascolo 2019]
- gene pdxK, sequence comparisons, recombinant expression of His-tagged enzyme in Escherichia coli strain BL21(DE3) Codon Plus RIL; Leishmania donovani [Are 2020]
- gene pdxK, sequence comparisons, recombinant expression of His-tagged enzyme in Escherichia coli strain Rosetta 2 (DE3); Plasmodium falciparum [Gao 2019]
- gene pdxY, cloned into pET23a::pdxY (p23YH) or pET23a:: pdxK (p23KH) as a one-vector system in Escherichia coli strain DH5alpha and transformed into Escherichia coli strain BL21(DE3); Escherichia coli [Kim 2017]
- His-tag, expressed in Escherichia coli Rosetta (lambdaDE3); Homo sapiens [Gandhi 2009]
- kinase 1 and 2 expressed in Escherichia coli HMS174(DE3), kinase 2 additionally expressed as His-tag fusion protein; Escherichia coli [di Salvo 2004]
- recombinant enzyme is overexpressed in Escherichia coli as a fusion protein with maltose binding protein; Homo sapiens [Lee 2000]

Purification:
- from hippocampal tissue; Meriones unguiculatus [Hwang 2004]
- Hi-Load Superdex 200 gel filtration; Bacillus subtilis [Newman 2006b]
- immobilized metal ion adsorption chromatography (Ni2+); Homo sapiens [Gandhi 2009]
- Ni Sepharose affinity column chromatography; Bombyx mori [Huang 2011]
- Ni-NTA agarose column chromatography; Escherichia coli, Homo sapiens, Trypanosoma cruzi, Plasmodium vivax [di Salvo 2015, Kimura 2014]
- Ni-NTA agarose column chromatography and HiLoad 26/60 Superdex 200 gel filtration; Homo sapiens [Cao 2006]
- Ni-NTA column chromatography; Homo sapiens [Navarro 2013]
- Ni-NTA column chromatography and Mono Q column chromatography; Pseudomonas aeruginosa [Kim 2016]
- Ni-NTA Sepharose column chromatography; Homo sapiens [Kim 2005]
- Phenyl ToyoPearl 650S column chromatography and Hi-Load Superdex 200 column gel filtration; Bacillus subtilis [Newman 2006a]
- pyridoxyl-EAH-Sepharose 4B column chromatography; Homo sapiens [Kaestner 2007]
- Q-Sepharose column chromatography and Superdex 75 gel filtration; Trypanosoma brucei [Jones 2012]
- recombinant enzyme; Homo sapiens, Trypanosoma brucei, Sus scrofa [Lee 2000, Scott 1997, Fong 2002, Kaestner 2007]
- recombinant His-tagged enzyme from Escherichia coli strain BL21(DE3) Codon Plus RIL by nickel affinity chromatography and gel filtration; Leishmania donovani [Are 2020]
- recombinant His-tagged enzyme from Escherichia coli strain Rosetta 2 (DE3) by nickel affinity chromatography and gel filtration; Plasmodium falciparum [Gao 2019]
- recombinant protein using His-tag; Bacillus subtilis [Park 2004]
- recombinant protein using Strep-tag; Plasmodium falciparum [Wrenger 2005]
- TMAE column chromatography, Phenyl Sepharose column chromatography, and hydroxyapatite column chromatography; Homo sapiens [Musayev 2007]

References:
[McCormick 1961a] McCormick, D.B.; Gregory, M.E.; Snell, E.E. Pyridoxal phosphokinases. I. Assay, distribution, purification, and properties (1961), J. Biol. Chem., 236, 2076-2084.
[Hirakawa-Sakurai 1993] Hirakawa-Sakurai, T.; Ohkawa, K.; Matsuda, M. Purification and properties of pyridoxal kinase from bovine brain (1993), Mol. Cell. Biochem., 119, 203-207.
[Solomon 1976] Solomon, L.R.; Hillman, R.S. Pyridoxine kinase activity in human erythrocytes and leukocytes: assay and properties (1976), Biochem. Med., 16, 223-233.
[Chern 1975a] Chern, C.J.; Beutler, E. Purification and characterization of human erythrocyte pyridoxine kinase (1975), Clin. Chim. Acta, 61, 353-365.
[Arone 1989] Arone, A.; Rogers, P.; Scholz, G.; Kwok, F. Crystallization and preliminary X-ray studies of pyridoxal kinase from sheep brain (1989), J. Biol. Chem., 264, 4322-4323.
[Kwok 1986] Kwok, F.; Kerry, J.A.; Churchich, J.E. Sheep brain pyridoxal kinase: fluorescence spectroscopy of the dimeric enzyme (1986), Biochim. Biophys. Acta, 874, 167-173.
[Kerry 1986b] Kerry, J.A.; Rohde, M.; Kwok, F. Brain pyridoxal kinase. Purification and characterization (1986), Eur. J. Biochem., 158, 581-585.
[Kwok 1979] Kwok, F.; Churchich, J.E. Brain pyridoxal kinase. Purification, substrate specificities, and sensitized photodestruction of an essential histidine (1979), J. Biol. Chem., 254, 6489-6495.
[Karawya 1982] Karawya, E.; Fonda, M.L. Physical and kinetic properties of sheep liver pyridoxine kinase (1982), Arch. Biochem. Biophys., 216, 170-177.
[Li 2002] Li, M.H.; Kwok, F.; An, X.M.; Chang, W.R.; Lau, C.K.; Zhang, J.P.; Liu, S.Q.; Leung, Y.C.; Jiang, T.; Liang, D.C. Crystallization and preliminary crystallographic studies of pyridoxal kinase from sheep brain (2002), Acta Crystallogr. Sect. D, 58, 1479-1481.
[Maras 1999] Maras, B.; Valiante, S.; Orru, S.; Simmaco, M.; Barra, D.; Churchich, J.E. Structure of pyridoxal kinase from sheep brain and role of the tryptophanyl residues (1999), J. Protein Chem., 18, 259-268.
[Shi 2002] Shi, H.; Zhu, J.K. SOS4, a pyridoxal kinase gene, is required for root hair development in Arabidopsis (2002), Plant Physiol., 129, 585-593.
[Lee 2000] Lee, H.S.; Moon, B.J.; Choi, S.Y.; Kwon, O.S. Human pyridoxal kinase: overexpression and properties of the recombinant enzyme (2000), Mol. Cells, 10, 452-459.
[Scott 1997] Scott, T.C.; Phillips, M.A. Characterization of Trypanosoma brucei pyridoxal kinase: purification, gene isolation and expression in Escherichia coli (1997), Mol. Biochem. Parasitol., 88, 1-11.
[Cho 1997] Cho, J.J.; Kim, S.K.; Kim, Y.T. Catalytic and structural properties of pyridoxal kinase (1997), J. Biochem. Mol. Biol., 30, 125-131.
[Fong 2002] Fong, C.C.; Lai, W.P.; Leung, Y.C.; Lo, S.C.; Wong, M.S.; Yang, M. Study of substrate-enzyme interaction between immobilized pyridoxamine and recombinant porcine pyridoxal kinase using surface plasmon resonance biosensor (2002), Biochim. Biophys. Acta, 1596, 95-107.
[Park 2004] Park, J.H.; Burns, K.; Kinsland, C.; Begley, T.P. Characterization of two kinases involved in thiamine pyrophosphate and pyridoxal phosphate biosynthesis in Bacillus subtilis: 4-amino-5-hydroxymethyl-2methylpyrimidine kinase and pyridoxal kinase (2004), J. Bacteriol., 186, 1571-1573.
[Cheung 2003] Cheung, P.Y.; Fong, C.C.; Ng, K.T.; Lam, W.C.; Leung, Y.C.; Tsang, C.W.; Yang, M.; Wong, M.S. Interaction between pyridoxal kinase and pyridoxal-5-phosphate-dependent enzymes (2003), J. Biochem., 134, 731-738.
[Li 2004] Li, M.H.; Kwok, F.; Chang, W.R.; Liu, S.Q.; Lo, S.C.; Zhang, J.P.; Jiang, T.; Liang, D.C. Conformational changes in the reaction of pyridoxal kinase (2004), J. Biol. Chem., 279, 17459-17465.
[Tang 2005] Tang, L.; Li, M.H.; Cao, P.; Wang, F.; Chang, W.R.; Bach, S.; Reinhardt, J.; Ferandin, Y.; Galons, H.; Wan, Y.; Gray, N.; Meijer, L.; Jiang, T.; Liang, D.C. Crystal structure of pyridoxal kinase in complex with roscovitine and derivatives (2005), J. Biol. Chem., 280, 31220-31229.
[Wrenger 2005] Wrenger, C.; Eschbach, M.L.; Muller, I.B.; Warnecke, D.; Walter, R.D. Analysis of the vitamin B6 biosynthesis pathway in the human malaria parasite Plasmodium falciparum (2005), J. Biol. Chem., 280, 5242-5248.
[Hwang 2004] Hwang, I.K.; Yoo, K.Y.; Kim, D.S.; Eum, W.S.; Park, J.K.; Park, J.; Kwon, O.S.; Kang, T.C.; Choi, S.Y.; Won, M.H. Changes of pyridoxal kinase expression and activity in the gerbil hippocampus following transient forebrain ischemia (2004), Neuroscience, 128, 511-518.
[di Salvo 2004] di Salvo, M.L.; Hunt, S.; Schirch, V. Expression, purification, and kinetic constants for human and Escherichia coli pyridoxal kinases (2004), Protein Expr. Purif., 36, 300-306.
[Newman 2006a] Newman, J.A.; Das, S.K.; Sedelnikova, S.E.; Rice, D.W. Cloning, purification and preliminary crystallographic analysis of a putative pyridoxal kinase from Bacillus subtilis (2006), Acta Crystallogr. Sect. F, F62, 1006-1009.
[Kim 2005] Kim, D.W.; Kim, C.K.; Choi, S.H.; Choi, H.S.; Kim, S.Y.; An, J.J.; Lee, S.R.; Lee, S.H.; Kwon, O.S.; Kang, T.C.; Won, M.H.; Cho, Y.J.; Cho, S.W.; Kang, J.H.; Kim, T.Y.; Lee, K.S.; Park, J.; Eum, W.S.; Choi, S.Y. Tat-mediated protein transduction of human brain pyridoxal kinase into PC12 cells (2005), Biochimie, 87, 481-487.
[Kaestner 2007] Kaestner, U.; Hallmen, C.; Wiese, M.; Leistner, E.; Drewke, C. The human pyridoxal kinase, a plausible target for ginkgotoxin from Ginkgo biloba (2007), FEBS J., 274, 1036-1045.
[Safo 2006] Safo, M.K.; Musayev, F.N.; di Salvo, M.L.; Hunt, S.; Claude, J.B.; Schirch, V. Crystal structure of pyridoxal kinase from the Escherichia coli pdxK gene: implications for the classification of pyridoxal kinases (2006), J. Bacteriol., 188, 4542-4552.
[Newman 2006b] Newman, J.A.; Das, S.K.; Sedelnikova, S.E.; Rice, D.W. The crystal structure of an ADP complex of Bacillus subtilis pyridoxal kinase provides evidence for the parallel emergence of enzyme activity during evolution (2006), J. Mol. Biol., 363, 520-530.
[Cao 2006] Cao, P.; Gong, Y.; Tang, L.; Leung, Y.C.; Jiang, T. Crystal structure of human pyridoxal kinase (2006), J. Struct. Biol., 154, 327-332.
[Musayev 2007] Musayev, F.N.; Di Salvo, M.L.; Ko, T.P.; Gandhi, A.K.; Goswami, A.; Schirch, V.; Safo, M.K. Crystal Structure of human pyridoxal kinase: Structural basis of M+ and M2+ activation (2007), Protein Sci., 16, 2184-2194.
[Shi 2007] Shi, R.; Zhang, J.; Jiang, C.; Huang, L. Bombyx mori pyridoxal kinase cDNA cloning and enzymatic characterization (2007), J. Genet. Genomics, 34, 683-690.
[Gonzalez 2007] Gonzalez, E.; Danehower, D.; Daub, M.E. Vitamer levels, stress response, enzyme activity, and gene regulation of Arabidopsis lines mutant in the pyridoxine/pyridoxamine 5-phosphate oxidase (PDX3) and the pyridoxal kinase (SOS4) genes involved in the vitamin B6 salvage pathway (2007), Plant Physiol., 145, 985-996.
[Gandhi 2009] Gandhi, A.K.; Ghatge, M.S.; Musayev, F.N.; Sease, A.; Aboagye, S.O.; di Salvo, M.L.; Schirch, V.; Safo, M.K. Kinetic and structural studies of the role of the active site residue Asp235 of human pyridoxal kinase (2009), Biochem. Biophys. Res. Commun., 381, 12-15.
[Huang 2011] Huang, S.; Ma, W.; Zhang, P.; Zhang, J.; Xie, Y.; Huang, L. Recombinant expression, purification and characterization of Bombyx mori (Lepidoptera: Bombycidae) pyridoxal kinase (2011), Eur. J. Entomol., 108, 25-34.
[Jones 2012] Jones, D.C.; Alphey, M.S.; Wyllie, S.; Fairlamb, A.H. Chemical, genetic and structural assessment of pyridoxal kinase as a drug target in the African trypanosome (2012), Mol. Microbiol., 86, 51-64.
[Gandhi 2012] Gandhi, A.K.; Desai, J.V.; Ghatge, M.S.; di Salvo, M.L.; Di Biase, S.; Danso-Danquah, R.; Musayev, F.N.; Contestabile, R.; Schirch, V.; Safo, M.K. Crystal structures of human pyridoxal kinase in complex with the neurotoxins, ginkgotoxin and theophylline: insights into pyridoxal kinase inhibition (2012), PLoS ONE, 7, e40954.
[Kim 2016] Kim, M.I.; Hong, M. Crystal structure and catalytic mechanism of pyridoxal kinase from Pseudomonas aeruginosa (2016), Biochem. Biophys. Res. Commun., 478, 300-306.
[di Salvo 2015] di Salvo, M.L.; Nogues, I.; Parroni, A.; Tramonti, A.; Milano, T.; Pascarella, S.; Contestabile, R. On the mechanism of Escherichia coli pyridoxal kinase inhibition by pyridoxal and pyridoxal 5-phosphate (2015), Biochim. Biophys. Acta, 1854, 1160-1166.
[Navarro 2013] Navarro, F.; Ramirez-Sarmiento, C.A.; Guixe, V. Catalytic and regulatory roles of species involved in metal-nucleotide equilibriums in human pyridoxal kinase (2013), Biometals, 26, 805-812.
[Kimura 2014] Kimura, T.; Shirakawa, R.; Yaoita, N.; Hayashi, T.; Nagano, K.; Horiuchi, H. The antimalarial drugs chloroquine and primaquine inhibit pyridoxal kinase, an essential enzyme for vitamin B6 production (2014), FEBS Lett., 588, 3673-3676.
[Nodwell 2014] Nodwell, M.B.; Koch, M.F.; Alte, F.; Schneider, S.; Sieber, S.A. A subfamily of bacterial ribokinases utilizes a hemithioacetal for pyridoxal phosphate salvage (2014), J. Am. Chem. Soc., 136, 4992-4999.
[Gao 2019] Gao, K.; Wang, W.; Kronenberger, T.; Wrenger, C.; Groves, M. The crystal structure of the Plasmodium falciparum PdxK provides an experimental model for pro-drug activation (2019), Crystals, 9, 534 .
[Kim 2017] Kim, J.H.; Kim, J.; Kim, H.J.; Sathiyanarayanan, G.; Bhatia, S.K.; Song, H.S.; Choi, Y.K.; Kim, Y.G.; Park, K.; Yang, Y.H. Biotransformation of pyridoxal 5-phosphate from pyridoxal by pyridoxal kinase (pdxY) to support cadaverine production in Escherichia coli (2017), Enzyme Microb. Technol., 104, 9-15 .
[Deka 2019] Deka, G.; Kalyani, J.N.; Jahangir, F.B.; Sabharwal, P.; Savithri, H.S.; Murthy, M.R.N. Structural and functional studies on Salmonella typhimurium pyridoxal kinase the first structural evidence for the formation of Schiff base with the substrate (2019), FEBS J., 286, 3684-3700 .
[Kumar 2018] Kumar, V.; Sharma, M.; Rakesh, B.R.; Malik, C.K.; Neelagiri, S.; Neerupudi, K.B.; Garg, P.; Singh, S. Pyridoxal kinase a vitamin B6 salvage pathway enzyme from Leishmania donovani (2018), Int. J. Biol. Macromol., 119, 320-334 .
[Are 2020] Are, S.; Gatreddi, S.; Jakkula, P.; Qureshi, I.A. Structural attributes and substrate specificity of pyridoxal kinase from Leishmania donovani (2020), Int. J. Biol. Macromol., 152, 812-827 .
[Mascolo 2019] Mascolo, E.; Barile, A.; Mecarelli, L.S.; Amoroso, N.; Merigliano, C.; Massimi, A.; Saggio, I.; Hansen, T.; Tramonti, A.; Di Salvo, M.L.; Barbetti, F.; Contestabile, R.; Verni, F. The expression of four pyridoxal kinase (PDXK) human variants in Drosophila impacts on genome integrity (2019), Sci. Rep., 9, 14188 .